Reaction: 1,2-dianteisopentadecanoyl-sn-glycerol 3-phosphate + H2O = 1,2-Dianteisopentadecanoyl-sn-glycerol + phosphate
Not balanced or not checked.
Compounds:
- 1,2-dianteisopentadecanoyl-sn-glycerol 3-phosphate (MNXM6574; seedM:cpd15681)
- H2O (WATER; mnx:WATER), H2O, charge 0, SMILES [H]O[H]
- 1,2-Dianteisopentadecanoyl-sn-glycerol (MNXM7957; seedM:cpd15705)
- phosphate (MNXM9; chebi:43474), HO4P, charge -2, SMILES [H]OP(=O)([O-])[O-]

The same reaction in each source database:
- ModelSEED: H2O + 1,2-dianteisopentadecanoyl-sn-glycerol 3-phosphate = Phosphate + H+ + 1,2-Dianteisopentadecanoyl-sn-glycerol

Names: anteisopentadecanoyl-phosphatidic acid phosphatase; phosphatidate phosphatase
EC numbers: 3.1.3.4 (phosphatidate phosphatase)
Source identifiers: ModelSEED rxn10242
MetaNetX MNXR136238
